Gda: innate immunity interactions
Curated in InnateDB. Organism: Mus musculus.

Gda interacts with Irf8 (physical association; Gda dna). chromatin immunoprecipitation array, macrophage, ascites, PMID 21731497